MNXR122933: 1-acylglycerophosphocholine O-acyltransferase

Reaction: (9Z)-octadecenoyl-CoA (MNXM1364155) + a glycerolipid (MNXM55310) = a (9Z)-octadecenoyl-containing glycerolipid (MNXM65474) + CoA (MNXM727276)
Not balanced or not checked.
EC numbers: 2.3.1.23 (1-acylglycerophosphocholine O-acyltransferase)

The same reaction in each source database:
- MetaCyc RXN-9670: oleoyl-CoA + a glycerolipid <=> a [glycerolipid]-oleate + coenzyme A
